Pathway figure: Toll-like receptor (TLR) signalling is mediated by at least two distinct pathways
Paper: Toll-Like Receptors, Tissue Injury, and Tumourigenesis. Savvas Ioannou, et al. Mediators Inflamm. 2010;2010:581837. PMC2943133, F2
Text mining of the figure suggests these Homo sapiens genes: MYD88, TIRAP, TRAF6, ECSIT, IRF3, MIP
Text mining of the figure suggests these Mus musculus genes: Myd88, Tirap, Traf6, Ecsit, Ifna, Mip

Caption: Toll-like receptor (TLR) signalling is mediated by at least two distinct pathways. After recognition of a pathogen-specific molecular pattern, TLRs are capable of differentially activating distinct downstream signalling events via different cofactors and adaptor proteins mediating diverse immune responses []. The MyD88-dependent TLR signalling pathway is activated via the conserved, cytoplasmic TIR domain, which provides a scaffold for recruitment of the adaptor molecule MyD88 and serine/threonine kinases of the IL-1R-associated kinase (IRAK) family. Following IRAK autophosphorylation, the TRAF6 adaptor protein interacts and induces translocation of the transcription factor NF-κB to the nucleus, resulting in transcriptional activation of genes encoding cytokines and chemokines (TNF-α, NO, COX-2, SOCS (for “suppressor of cytokine signalling”), IP-10, IFN-b and IL-1, 6, 8, 10, 12). In addition, expression of proteins involved in apoptosis and production of adherent and costimulative molecules such as ICAM1, occur. Moreover, TLRs bridge the signalling pathway via ECSIT (for “evolutionarily conserved signalling intermediate in Toll pathways”) to TRAF6 for p42/p44 mitogen-activated protein kinase (MAPK) kinase (MKK), p38, and JNK in response to specific bacterial products []. The MyD88-independent TLR signalling pathway is activated via TIRAP and results in activation of the dsRNA-binding protein kinase PKR. This protein has been proposed to be a central downstream component of both the TIRAP- and MyD88-dependent signalling pathways and could mediate potential crosstalk between them. The MyD88-independent pathway appears to utilise both IFN-regulatory factor 3 (IRF3) and NF-κB, and results in the expression of IFN-g-inducible genes including IP-10.
